Reaction: Phe-Phe (CHEBI:72723) + water (CHEBI:15377) => L-phenylalanine (CHEBI:17295) + L-phenylalanine (CHEBI:17295)

Catalytic residues:
- Trp357 (Trp212 in PDB 1dki chain A, CATH 3.90.70.50): 
- Cys192 (Ser47 in PDB 1dki chain A, CATH 3.30.910.30), main-N: 
- His340 (His195 in PDB 1dki chain A, CATH 3.90.70.50): proton shuttle (general acid/base)
- Cys192 (Ser47 in PDB 1dki chain A, CATH 3.30.910.30): covalently attached, electrostatic stabiliser

Mechanism proposal 1 (rating 3 of 3): Cys 47 acts as the nucleophile for initial attack on the peptide substrate. The tetrahedral intermediate then collapses on protonation of the leaving group by His 195. This leaves an acyl-enzyme intermediate which is hydrolysed by an activated water molecule to complete the reaction.
Step 1. 
References: (PMID:10816533); (PMID:10681429); (PMID:19712682)

The enzyme is streptopain (EC 3.4.22.10), M-CSA entry 598. Reference protein: speB (P0C0J0) of Streptococcus pyogenes.
Cysteine protease which is a virulance factor for many infectious diseases. It displays structural homology with papains despite having such low sequence identity with the superfamily that it merits being placed in a completely separate class.
